(Araf)2 (Man)1
KEGG glycan G10203

[Properties]
  Mass: 444.4
  Composition: (Araf)2 (Man)1

[Cross-references]
  CCSD
  GlyTouCan: G24247TV
  JCGGDB: JCGG-STR001612
